Polycomb repressive complex 1, RING1-PCGF4-CBX6-PHC2 variant
Organism: Homo sapiens
Complex Portal accession: CPX-7510
Also called: RING1A-BMI1-CBX6-PHC2 complex; cPRC1.4 complex; Canonical PRC1 complex

E3 ubiquitin-protein ligase that acts as a transcriptional repressor by mediating the monoubiquitination of Lys-119 of histone H2A, compacting chromatin, stalling RNA polymerase II and transcriptionally silencing genes. CBX6 is critical for development, balancing embyronic stem cell pluripotency and differentiation, and is recruited to chromatin independently of H3K27me3.

Properties: The RING1 and PCGF component associate through extensive contacts between partially hydrophilic surfaces of their RING fingers, forming a heterodimeric RING ubiquitin ligase. The Ub-like motif in RING1 binds the CBX protein. Ub-like motifs of PCGF2/4 proteins bind PHC family members. PRC1 aggregates may form in a cooperativity-driven, hierarchical manner, for example through heterodimerization of RING1-RING2. MBT domain (IPR004092) proteins are often found associated with these complexes.

Gene Ontology: histone ubiquitin ligase activity (H2A-K119 specific) (GO:0140862); chromatin (GO:0000785); heterochromatin formation (GO:0031507); PRC1 complex (GO:0035102); negative regulation of DNA-templated transcription (GO:0045892)

Components:
- CBX6 (Chromobox protein homolog 6, UniProt O95503)
- BMI1 (Polycomb complex protein BMI-1, UniProt P35226)
- RING1 (E3 ubiquitin-protein ligase RING1, UniProt Q06587)
- PHC2 (Polyhomeotic-like protein 2, UniProt Q8IXK0)

Comment: PSI-XML 2.5 interaction id 4808
EC: 2.3.2.27
Evidence: biological system reconstruction evidence based on inference from background scientific knowledge used in manual assertion (ECO:0005547)
References: PMID 26711500, PMID 28087428, PMID 29089522, PMID 33202645, PMID 34009336, PMID 34680880